Reaction: Periplasmic lipopolysaccharide group O:1 3 19 with a very long O antigen polysaccharide [side 1] = Periplasmic lipopolysaccharide group O:1 3 19 with a very long O antigen polysaccharide [side 2]
Mass and charge balanced. Transport between compartments.

The same reaction in each source database:
- BiGG: Periplasmic lipopolysaccharide group O:1 3 19 with a very long O antigen polysaccharide [model boundary] = Periplasmic lipopolysaccharide group O:1 3 19 with a very long O antigen polysaccharide [extracellular]
- BiGG: Periplasmic lipopolysaccharide group O:1 3 19 with a very long O antigen polysaccharide [extracellular] = Periplasmic lipopolysaccharide group O:1 3 19 with a very long O antigen polysaccharide [periplasm]

Names: Lipopolysaccharide with a very long O-antigenconsisting of 15 repeat unitsgroup O:1 3 19 export; Lipopolysaccharide with very long O-antigen consisting of 100 repeat units group O:1 3 19 lpt translocase via ATP binding cassette

Source identifiers: BiGG EX_LPS1_3_19_VL_e, BiGG LPS1_3_19TVL
MetaNetX MNXR156481
